Organism: Homo sapiens
Source: CellChatDB, pathway

Members (16):
- CD44, DAG1, LAMA1, LAMA2, LAMA3, LAMA4, LAMA5, LAMB1, LAMB2, LAMB3, LAMC1, LAMC2, LAMC3, SV2A, SV2B, SV2C

Category: LAMININ